GSC (goosecoid homeobox)
Homo sapiens, TRRUST v2

Content: regulatory links found by sentence-based text mining and checked by hand

Targets, direction not stated (1):
- GSC2 (goosecoid homeobox 2): PMID 9441739
